11 reactions in ModelSEED biochemistry, ordered through shared intermediates.

1. 7 Isopentenyldiphosphate + Geranyldiphosphate => 7 PPi + Solanesyl diphosphate
  geranyl-diphosphate:isopentenyl-diphosphate transtransferase (adding 7 isopentenyl units), rxn16110; EC 2.5.1.84
2. H+ + Solanesyl diphosphate + 1-4-Dihydroxy-2-naphthoate => CO2 + PPi + DMKH2-9
  RXN-9204.c, rxn21345; EC 2.5.1.74
3. S-Adenosyl-L-methionine + DMKH2-9 <=> S-Adenosyl-homocysteine + H+ + MKH2-9
  RXN-9205.c, rxn25447; EC 2.1.1.163
4. (nothing) => Chorismate
  unnamed reaction, rxn45134; EC 5.4.4.2
5. Chorismate <=> Isochorismate
  chorismate hydroxymutase, rxn01258; EC 5.4.4.2, 5.4.99.6; dG'0 0.2 +/- 0.1 kcal/mol (openTECR)
6. 2-Oxoglutarate + H+ + Isochorismate <=> CO2 + 2-Succinyl-5-enolpyruvyl-6-hydroxy-3-cyclohexene-1-carboxylate
  2-succinyl-5-enolpyruvyl-6-hydroxy-3-cyclohexene-1-carboxylate synthase, rxn11702; EC 2.2.1.9
7. 2-Succinyl-5-enolpyruvyl-6-hydroxy-3-cyclohexene-1-carboxylate => Pyruvate + SHCHC
  2-succinyl-6-hydroxy-2,4-cyclohexadiene-1-carboxylate synthase, rxn11703; EC 4.2.99.20
8. SHCHC => H2O + Succinylbenzoate
  (1R,6R)-6-hydroxy-2-succinylcyclohexa-2,4-diene-1-carboxylate hydrolyase (2-succinylbenzoate-forming), rxn02832; EC 4.2.1.113
9. ATP + CoA + Succinylbenzoate <=> PPi + AMP + Succinylbenzoyl-CoA
  O-Succinylbenzoate:CoA ligase (AMP-forming), rxn02831; EC 6.2.1.26; dG'0 -3.2 +/- 1.6 kcal/mol (dGPredictor)
10. H+ + Succinylbenzoyl-CoA => H2O + 1,4-Dihydroxy-2-naphthoyl-CoA
  4-(2-carboxyphenyl)-4-oxobutanoyl-CoA dehydratase (cyclizing), rxn05024; EC 4.1.3.36
11. H2O + 1,4-Dihydroxy-2-naphthoyl-CoA => CoA + H+ + 1-4-Dihydroxy-2-naphthoate
  1,4-dihydroxy-2-naphthoyl-CoA hydrolase, rxn05023; EC 3.1.2.28; dG'0 -6.9 +/- 0.4 kcal/mol (eQuilibrator)

The MetaCyc pathway above is superpathway of menaquinol-9 biosynthesis.
Classes: Menaquinol Biosynthesis; Quinol and Quinone Biosynthesis; Cofactor, Prosthetic Group, Electron Carrier, and Vitamin Biosynthesis
Contains: 2-carboxy-1,4-naphthoquinol biosynthesis; demethylmenaquinol-9 biosynthesis; menaquinol-9 biosynthesis; nonaprenyl diphosphate biosynthesis I; superpathway of demethylmenaquinol-9 biosynthesis